# SIRPA
Organism: Homo sapiens
Identifier: P78324
Protein name: Tyrosine-protein phosphatase non-receptor type substrate 1

Regulation collected from pathway and interaction resources:
CD47 (Leukocyte surface antigen CD47) acts on SIRPA [Adhesome, CellPhoneDB, HINT, HPRD, ICELLNET, InnateDB, SPIKE, Wang, Wojtowicz2020, connectomeDB2020; PMID 12972543, 16081415, 17070842, 18045614, 18633106, 15294972, 15842360, 22511785, 18657508, 24550402, 33961781, 36080360, 16291597, 9872987, 16189514, 10572074]
PTPN11 (Tyrosine-protein phosphatase non-receptor type 11) inhibits SIRPA [Adhesome, DEPOD, HINT, HPRD, NetPath, SPIKE, Wang; PMID 11036942, 18233962, 18471880, 9062191, 8910355, 8943344, 19299420, 20473329, 33961781, 12483539, 18450421]
PTPN6 (Tyrosine-protein phosphatase non-receptor type 6) inhibits SIRPA [Adhesome, BioGRID, HINT, HPRD, Lit-BM-17, SPIKE, Wang; PMID 10660565, 10660620, 16920950, 17954568, 18233962, 14662855, 8943344, 9632768, 16189514]
IGF1R (Insulin-like growth factor 1 receptor) activates SIRPA [PhosphoSite, SignaLink3, iPTMnet; PMID 10842184, 18233962, 21799000, 11779860, 23331499]
JAK2 (Tyrosine-protein kinase JAK2) acts on SIRPA [HPRD, HPRD-phos, PhosphoPoint, PhosphoSite, iPTMnet; PMID 10842184, 17016520, 17389395]
MATK (Megakaryocyte-associated tyrosine-protein kinase) acts on SIRPA [HINT, PhosphoSite, iPTMnet; PMID 17999719, 19299420, 21799000]
CD69 (Early activation antigen CD69) acts on SIRPA [Cellinker; PMID 32589946]
CHL1 (Neural cell adhesion molecule L1-like protein) acts on SIRPA [Cellinker; PMID 32589946]
CSF1 (Macrophage colony-stimulating factor 1) acts on SIRPA [CellTalkDB; PMID 32103204]
LRPAP1 (Alpha-2-macroglobulin receptor-associated protein) acts on SIRPA [Cellinker; PMID 32589946]
SFTPD (Pulmonary surfactant-associated protein D) acts on SIRPA [CellTalkDB, Cellinker, ICELLNET, LRdb, connectomeDB2020; PMID 22511785]
TPSG1 (Tryptase gamma) acts on SIRPA [Cellinker; PMID 32589946]
VEGFA (Vascular endothelial growth factor A, long form) acts on SIRPA [CellTalkDB, Fantom5, STRING, iTALK; PMID 32196115]
VWF (von Willebrand factor) acts on SIRPA [CellTalkDB, Fantom5, STRING, iTALK; PMID 32196115]
Signalling regulators without a cited paper, each acts on SIRPA: CGA, CGB8, PAPLN [Fantom5, STRING, iTALK]; THBS1 [Guide2Pharma]
Transcription factors without a cited paper, each regulates transcription of SIRPA: E2F4 [ARACNe-GTEx, PAZAR, RegNetwork, TRED, DoRothEA confidence A]
hsa-miR-106a targets the mRNA of SIRPA [miRTarBase; PMID 23562609]
hsa-miR-17-5p targets the mRNA of SIRPA [miRTarBase; PMID 23562609]
hsa-miR-20;hsa-miR-20a targets the mRNA of SIRPA [miRTarBase; PMID 23562609]
Small molecules without a cited paper, each acts on SIRPA: 60953 [CancerDrugsDB]
Phosphorylation at Tyr429 by MATK [PhosphoSite]
Phosphorylation at Tyr453 by MATK [PhosphoSite]
Phosphorylation at Tyr470 by IGF1R [PhosphoSite]
Phosphorylation at Tyr496 by JAK2 [HPRD, KEA, PhosphoSite; PMID 10842184, 17016520, 17389395]; IGF1R [PhosphoSite]
Binding partners, no direction known: IL1RAP [HPRD, NetPath, SPIKE, Wang; PMID 12483539]; NOL3 [HPRD, HuRI, SPIKE; PMID 16189514]; SHC1 [Adhesome, Wang; PMID 15888547, 18633106]; SIRPA [HINT, NetPath; PMID 17369261, 18657508, 31257988, 38319147, 18450421]; TRIM2 [HPRD, HuRI, SPIKE; PMID 16189514]

Intercellular roles and location: adhesion, cell adhesion, cell surface, cell surface ligand, extracellular, intracellular, plasma membrane, plasma membrane transmembrane, receptor, transmembrane
NetPath pathways: Brain-derived neurotrophic factor (BDNF); Epidermal growth factor receptor (EGFR); Interleukin-1 (IL-1); Interleukin-6 (IL-6); Prolactin
SignaLink pathways: Receptor tyrosine kinase